Targeting EGFR resistance networks in Head and Neck Cancer
Targeting EGFR resistance networks in Head and Neck Cancer. Vladimir Ratushny, et al. Cell Signal. ;21(8):1255-1268. PMC2770888, F2

Cell signaling effectors downstream of EGFR may mitigate the efficacy of EGFR inhibitors by maintaining signaling activity to drive cell cycle progression and inhibit apoptosis. Increased signaling of the PI3K-Akt pathway, STAT proteins and cell cycle progression mediators such as Cyclin D1 have been association with resistance to EGFR inhibitors in SCCHN. See text for details.

Text mining of the figure suggests these Homo sapiens genes: SRC, GRB2, STAT3, PTEN, BAD, MTOR, CCND1
